Ligand: IL12A+IL27
Organism: Homo sapiens

Receptors in cell-cell communication lists:
IL12RB2+IL27RA: listed by Cellinker (via LIANA), ICELLNET (via LIANA), LIANA consensus